Caption: Summarized Ca2+ Signaling pathway by S1P. S1P utilizes extracellular Ca2+ via an L type Ca2+ channel, which continuously depends on PTX-sensitive Gi protein. This occurs due to PLC-mediated Ca2+ release from the InsP3-sensitive Ca2+ pool in the SR of cat esophageal smooth muscle cells.
Paper: Effect of Sphingosine-1-Phosphate on Intracellular Free Ca2+ in Cat Esophageal Smooth Muscle Cells. Dong Kyu Lee, et al. Biomol Ther (Seoul). 2018 Nov;26(6):546-552. PMC6254643, F9
Pathway figure: Summarized Ca2+ Signaling pathway by S1P
